MNXR114245: 3-(methylthio)acryloyl-CoA hydratase

Reaction: 3-(methylsulfanyl)acryloyl-CoA (MNXM12264) + 2 H2O (WATER) = CO2 (MNXM13) + methanethiol (MNXM652) + CoA (MNXM727276) + acetaldehyde (MNXM75)
Mass and charge balanced.
Compounds:
- 3-(methylsulfanyl)acryloyl-CoA (MNXM12264; chebi:84994), C25H36N7O17P3S2, charge -4, SMILES CS/C=C/C(=O)SCCNC(=O)CCNC(=O)[C@H](O)C(C)(C)COP(=O)([O-])OP(=O)([O-])OC[C@H]1O[C@@H](N2C=NC3=C2N=CN=C3N)[C@H](O)[C@@H]1OP(=O)([O-])[O-]
- H2O (WATER; mnx:WATER), H2O, charge 0, SMILES [H]O[H]
- CO2 (MNXM13; chebi:16526), CO2, charge 0, SMILES O=C=O
- methanethiol (MNXM652; chebi:16007), CH4S, charge 0, SMILES [H]SC([H])([H])[H]
- CoA (MNXM727276; chebi:57287), C21H32N7O16P3S, charge -4, SMILES CC(C)(COP(=O)([O-])OP(=O)([O-])OC[C@H]1O[C@@H](N2C=NC3=C2N=CN=C3N)[C@H](O)[C@@H]1OP(=O)([O-])[O-])[C@@H](O)C(=O)NCCC(=O)NCCS
- acetaldehyde (MNXM75; chebi:15343), C2H4O, charge 0, SMILES CC=O
EC numbers: 3.1.2.-; 4.2.1.155 (methylthioacryloyl-CoA hydratase)

The same reaction in each source database:
- KEGG R10936 (3-(methylthio)acryloyl-CoA hydratase): 3-(Methylthio)acryloyl-CoA + 2 H2O <=> Acetaldehyde + Methanethiol + CoA + CO2
- MetaCyc RXN-12573 (MTA-CoA hydrolase): 3-(methylsulfanyl)acryloyl-CoA + 2 H2O => methanethiol + acetaldehyde + CO2 + coenzyme A
- Rhea 45144: 3-(methylsulfanyl)acryloyl-CoA + 2 H2O = methanethiol + acetaldehyde + CO2 + CoA
- ModelSEED rxn23011 (methylthioacryloyl-CoA hydrolase (decarboxylating, acetaldehyde forming); MTA-CoA hydrolase; RXN-12573.c): 2 H2O + methylthioacryloyl-CoA = CoA + CO2 + Acetaldehyde + MTTL
